# SLC22A3
Organism: Homo sapiens
Protein name: Solute carrier family 22 member 3

Ligands in cell-cell communication lists:
- Corticosterone: listed by MetaLinksDB; metabolite inhibition; score 881
- Dopamine: listed by MEBOCOST; metabolite transporter
- Estradiol: listed by MetaLinksDB; metabolite inhibition; score 803
- Histamine: listed by MEBOCOST; metabolite transporter
- Norepinephrine: listed by MEBOCOST; metabolite transporter
- Prazosin: listed by MetaLinksDB; metabolite inhibition; score 744
- Progesterone: listed by MetaLinksDB; metabolite inhibition; score 725